# low density lipoprotein
Organism: Homo sapiens
Source: Almen2009, functional category of intercellular communication
Parent category: receptor

Members (11):
LDLR, LRP1, LRP10, LRP11, LRP12, LRP2, LRP3, LRP5, LRP6, LRP8, VLDLR